# LuxR family transcriptional regulator, maltose regulon positive regulatory protein
KEGG ortholog K03556
Symbol: malT

Genes in model organisms
- Escherichia coli K-12 MG1655: malT
- Pseudomonas aeruginosa PAO1: PA1759, PA1760, PA3921
